Fontaine progeroid syndrome
KEGG disease H02480
Category: Congenital malformation

Fontaine progeroid syndrome (FPS) is a rare genetic disorder characterized by early aging, bone dysplasia, characteristic face, and early demise. Mutations in SLC25A24, that encodes for calcium-binding mitochondrial carrier protein, cause FPS. Formerly, FPS was separated into two syndromes, Gorlin-Chaudhry-Moss syndrome and Fontaine-Farriaux syndrome. Because they share similar clinical manifestations and have common genetic basis, it has been proposed to be integrated into a single disorder.

[Genes]
- SLC25A24 (solute carrier family 25 member 24)

[Subgroups]
- Gorlin-Chaudhry-Moss syndrome
- Fontaine-Farriaux syndrome

[Classification]
- Human diseases in ICD-11 classification > 20 Developmental anomalies > Multiple developmental anomalies or syndromes > LD2B  Syndromes with premature ageing appearance as a major feature

[Cross-references]
- ICD-11: LD2B
- MeSH: C567360
- OMIM: 612289

[References]
- Ehmke N et al. De Novo Mutations in SLC25A24 Cause a Craniosynostosis Syndrome with Hypertrichosis, Progeroid Appearance, and Mitochondrial Dysfunction. Am J Hum Genet 101:833-843 (2017) doi:10.1016/j.ajhg.2017.09.016
- Writzl K et al. De Novo Mutations in SLC25A24 Cause a Disorder Characterized by Early Aging, Bone Dysplasia, Characteristic Face, and Early Demise. Am J Hum Genet 101:844-855 (2017) doi:10.1016/j.ajhg.2017.09.017
- Ryu J et al. A 9-year-old Korean girl with Fontaine progeroid syndrome: a case report with further phenotypical delineation and description of clinical course during long-term follow-up. BMC Med Genet 20:188 (2019) doi:10.1186/s12881-019-0921-9
